PTPN1: innate immunity interactions
Curated in InnateDB. Organism: Homo sapiens.

CDH1 physically interacts with PTPN1 (physical interaction; CDH1 dna). coimmunoprecipitation, epithelial cell, colorectal adenocarcinoma cell line, PMID 17087658
CTNNB1 physically interacts with PTPN1 (physical interaction). coimmunoprecipitation, epithelial cell, colorectal adenocarcinoma cell line, PMID 17087658; pull down, PMID 12377785
Cleavage reaction involving CAPN1 and PTPN1 (cleavage; CAPN1 as enzyme, PTPN1 as enzyme target). protease assay, T cell, T-lymphocyte cell line, PMID 12857726
Cleavage reaction involving PTPN1 and CAPN2 (cleavage; CAPN2 as enzyme, PTPN1 as enzyme target). protease assay, T cell, T-lymphocyte cell line, PMID 9470132
EGFR physically interacts with PTPN1 (physical interaction). coimmunoprecipitation, kidney cell line, PMID 15982634; enzymatic study, PMID 8621392
INSR physically interacts with PTPN1 (physical interaction). coimmunoprecipitation, fibroblast, embryonic fibroblast cell line, PMID 11579209; fluorescent resonance energy transfer, PMID 14722096; coimmunoprecipitation, kidney cell line, PMID 14722096; peptide array, PMID 12237455; coimmunoprecipitation, kidney cell line, PMID 12612081; x-ray crystallography, PMID 16271887; filter binding, PMID 12237455; x-ray crystallography, PMID 11163213; phosphatase assay, PMID 19029027
LTK physically interacts with PTPN1 (physical interaction). peptide array, PMID 12237455; filter binding, PMID 12237455; unspecified method, PMID 12237455
NTRK2 physically interacts with PTPN1 (physical interaction). peptide array, PMID 12237455; unspecified method, PMID 12237455
NTRK3 physically interacts with PTPN1 (physical interaction). peptide array, PMID 12237455; filter binding, PMID 12237455; unspecified method, PMID 12237455
PTPN1 physically interacts with BCAR1 (physical interaction). coimmunoprecipitation, T cell, peripheral blood, PMID 9407132; filter binding, PMID 9418872; pull down, PMID 8940134
PTPN1 physically interacts with LAT (physical interaction). in gel phosphatase assay, platelet, blood, PMID 12857726
PTPN1 physically interacts with NTRK1 (physical interaction). peptide array, PMID 12237455; filter binding, PMID 12237455; unspecified method, PMID 12237455
PTPN1 physically interacts with STAT5A (physical interaction). peptide array, PMID 12237455; filter binding, PMID 12237455; unspecified method, PMID 12237455
Phosphorylation of INSR by PTPN1 (dephosphorylation; PTPN1 as enzyme, INSR as enzyme target). solid phase assay, PMID 17481567; peptide array, PMID 12237455; phosphatase assay, PMID 11163213; phosphatase assay, PMID 11579209; phosphatase assay, PMID 12237455; phosphatase assay, PMID 15588987; phosphatase assay, PMID 17481567; phosphatase assay, PMID 21806020
Phosphorylation of STAT5A by PTPN1 (dephosphorylation; PTPN1 as enzyme, STAT5A as enzyme target). peptide array, PMID 12237455; phosphatase assay, PMID 12237455
Phosphorylation of PTPN1 by CLK2 (phosphorylation; CLK2 as enzyme, PTPN1 as enzyme target). in-gel kinase assay, PMID 10480872; protein kinase assay, PMID 10480872
Phosphorylation of PTPN1 by Clk1 (phosphorylation; Clk1 as enzyme, PTPN1 as enzyme target). in-gel kinase assay, PMID 10480872
Phosphorylation of PTPN1 by AKT1 (phosphorylation; AKT1 as enzyme, PTPN1 as enzyme target). in-gel kinase assay, fibroblast, embryonic fibroblast cell line, PMID 11579209
SRC physically interacts with PTPN1 (physical interaction). affinity chromatography technology, platelet, blood, PMID 12857726; enzymatic study, PMID 9600099
STAT5B physically interacts with PTPN1 (physical interaction). peptide array, PMID 12237455; filter binding, PMID 12237455; unspecified method, PMID 12237455